Relations of Homo sapiens ELOVL3 in Comparative Toxicogenomics Database, through Pathway Commons
Pathway Commons computed the links between genes from records about chemicals. Many just mean that two genes share a chemical or a treatment in the cited papers.

ELOVL3 has its expression controlled by PPARA [PMID 19710929].
ELOVL3 is affected by 2,2',4,4'-Tetrabromodiphenyl ether [PMID 19095052]; 2,3,7,8-tetrachlorodibenzodioxine [PMID 21998131, 28213091, 28238261, 28922406, 28973660]; CGP 52608 [PMID 28238834]; Lactic Acid [PMID 30851411]; aldehyde [PMID 25014914]; aristolochic acid A [PMID 33212167]; benzo[a]pyrene [PMID 20106945, 21632981, 27901495]; bisphenol A [PMID 31601247]; butanal [PMID 26079696]; cisplatin [PMID 27392435]; genistein [PMID 20884965]; linalool [PMID 24752549]; mercury dichloride [PMID 24118919]; methylmercury chloride [PMID 24118919]; nickel atom [PMID 24768652]; pentanal [PMID 26079696]; pirinixic acid [PMID 19710929]; propanal [PMID 26079696]; quercetin [PMID 21632981]; silicon dioxide [PMID 25895662]; urethane [PMID 28818685]; valproic acid [PMID 23179753, 28001369, 29154799].
ELOVL3 is in a complex with RORA.